Ncaph (MGI:MGI:2444777)
GO-CAM causal activity model. Organism: Mus musculus.

Annotated activities:
- Ncaph acts causally upstream of or within meiotic chromosome condensation (occurs in oocyte) [mutant phenotype: PMID 21795393]
- Ncaph acts causally upstream of or within meiotic chromosome segregation (occurs in oocyte) [mutant phenotype: PMID 21795393]
Other statements:
- Ncaph (part of condensin complex (part of oocyte)) [direct assay: PMID 21795393]